# 1-phosphatidylinositol-4,5-bisphosphate phosphodiesterase 1 (PLC1, YPL268W, UniProt P32383); also called Phosphoinositide phospholipase C, Phospholipase C-1, PLC-1

Organism: Saccharomyces cerevisiae S288C
EC: 3.1.4.11
Location: Cytoplasmic
General function: Involved in protein binding
Specific function: The production of the second messenger molecules diacylglycerol (DAG) and inositol 1,4,5-trisphosphate (IP3) is mediated by activated phosphatidylinositol-specific phospholipase C enzymes. Required for cell growth, osmoresistance and expression of GPD1

## Pathways
Inositol Metabolism (PW002498); Inositol phosphate metabolism (PW002495); Inositol phosphate metabolism (ec00562)

## Reactions
Inositol 1,4,5-trisphosphate + water => ()-Glycerol 1,2-diacetate + 1-phosphatidyl-1D-myo-inositol 4,5-biphosphate
water + 1D-myo-inositol 4,5-bisphosphate => DG(16:0/16:0/0:0) + Inositol 1,4,5-trisphosphate

## Metabolites
Inositol 1,4,5-trisphosphate; water; ()-Glycerol 1,2-diacetate; 1-phosphatidyl-1D-myo-inositol 4,5-biphosphate

## Gene Ontology
Function: catalytic activity; binding; lipase activity; phospholipase activity; ion binding; phospholipase C activity; cation binding; phosphoric diester hydrolase activity; metal ion binding; phosphoinositide phospholipase C activity; hydrolase activity; calcium ion binding; hydrolase activity, acting on ester bonds; phosphoric ester hydrolase activity
Process: signal transduction; signaling; metabolic process; signaling pathway; intracellular signaling pathway; lipid metabolic process; primary metabolic process; biological regulation; regulation of biological process; regulation of cellular process

## References
PMID 8383328, PMID 8395015, PMID 8391635, PMID 9169875, PMID 12073033